MNXR191471: reaction in the MetaNetX namespace

Reaction: 4-coumaroyl-diketide + 5 H(+) + CoA = p-Coumaroyl-diketide-CoA + H2O
Mass and charge balanced.
Compounds:
- 4-coumaroyl-diketide (MNXM12561; metacycM:CPD-12208), C11H9O4, charge -1, SMILES O=C([O-])CC(=O)/C=C/C1=CC=C(O)C=C1
- H(+) (MNXM1; mnx:PROTON), H, charge 1, SMILES [H+]
- CoA (MNXM727276; chebi:57287), C21H32N7O16P3S, charge -4, SMILES CC(C)(COP(=O)([O-])OP(=O)([O-])OC[C@H]1O[C@@H](N2C=NC3=C2N=CN=C3N)[C@H](O)[C@@H]1OP(=O)([O-])[O-])[C@@H](O)C(=O)NCCC(=O)NCCS
- p-Coumaroyl-diketide-CoA (MNXM1371626; keggC:C17740), C32H44N7O19P3S, charge 0, SMILES CC(C)(COP(=O)(O)OP(=O)(O)OC[C@H]1O[C@@H](N2C=NC3=C2N=CN=C3N)[C@H](O)[C@@H]1OP(=O)(O)O)[C@@H](O)C(=O)NCCC(=O)NCCSC(=O)CC(=O)/C=C/C1=CC=C(O)C=C1
- H2O (WATER; mnx:WATER), H2O, charge 0, SMILES [H]O[H]

The same reaction in each source database:
- MetaCyc RXN-11254: 4-coumaroylacetyl-CoA + H2O => 4-coumaroyl-diketide + coenzyme A + H+
